ModelSEED biochemistry: reactions without an EC number (User)

12 reactions.

APS reductase, cytochrome c3 type (rxn48578): H+ + APS + Cytochrome-C-red <=> AMP + Sulfite + Cytochrome-C-ox
Sulfite reductase, cytochrome c3 type  (rxn48579): 6 H+ + Sulfite + 3 Cytochrome-C-red <=> 3 H2O + H2S + 3 Cytochrome-C-ox
Lactate deyhdrogonase, FAD reducing (rxn48580): Pyruvate + FADH2 => FAD + L-Lactate
Nitrogenase, Iron-sulfur; Vanadium cation or Mo cation (rxn48581): 16 H2O + 16 ATP + N2 + 4 FMNH2 => 16 ADP + 16 Phosphate + 2 NH3 + 4 FMN + 14 H+ + H2. also called Nitrogenase, Iron-sulfur; Vanadium cation or Mo cation
Rusticyanin electron transfer, cytochrome c reducing  (rxn48582): Cytochrome-C-ox + Reduced-Rusticyanins <=> Cytochrome-C-red + Oxidized-Rusticyanins. not balanced as written (CI:-1)
Cytochrome C oxidase, thiosulfate oxidation  (rxn48584): 2 O2 + 8 H+ + 4 Cytochrome-C-red <=> 4 H2O + 4 Cytochrome-C-ox
Thiosulfate-cytochrome c oxidoreductase  (rxn48585): 2 H2S2O3 + Cytochrome-C-ox <=> 2 H+ + Tetrathionate + Cytochrome-C-red
Ammonia monooxygenase, Hydroxylamine generating (rxn48588): O2 + NH3 + Ubiquinol-8 => H2O + H+ + Hydroxylamine + Ubiquinone-8
Ammonia monooxygenase, Hydroxylamine oxidizing (rxn48589): H2O + Hydroxylamine + Ubiquinone-8 + Cytochrome-aa-ox <=> 2 H+ + Nitrite + Ubiquinol-8 + Cytochrome-aa-red
Fe2:Cytochrome oxidoreductase (rxn60857): Fe+2 [outside] + OMP Cytochrome C (Ox) [inside] <=> Fe+3 [outside] + OMP Cytochrome C (Red) [inside]
Cytochrome oxidoreductase (rxn60858): H+ + Cytochrome c3+ + OMP Cytochrome C (Red) <=> Cytochrome c2+ + OMP Cytochrome C (Ox)
Cytc bb3 (rxn60859): 2 Cytochrome c2+ + Cytochrome-cbb-ox <=> 2 H+ + 2 Cytochrome c3+ + Cytochrome-cbb-red